Heterotrimeric GTP-binding protein coupled receptor signaling pathway (through_G_alpha_s,_cholera_toxin,_adenylate_cyclase_and_cAMP) ( GPCR signaling (cholera toxin) ) (part 6 of 13)
Source: INOH, through Pathway Commons. Organism: Homo sapiens.
Pathway Commons derived these pairs by rule from the database's reactions. Any PMIDs belong to those reactions, and may not test the pair. Where INOH names a whole class, such as kinases, every member is listed, tested or not.

Relations between its molecules:
- Found in complexes with one another: DRD5, PRLH [PMID 14734786].
- Found in complexes with one another: DRD5, PYY [PMID 14734786].
- Found in complexes with one another: DRD5, SCT [PMID 14734786].
- Found in complexes with one another: DRD5, SHH [PMID 14734786].
- Found in complexes with one another: DRD5, SST [PMID 14734786].
- Found in complexes with one another: DRD5, TAC1 [PMID 14734786].
- Found in complexes with one another: DRD5, TAC3 [PMID 14734786].
- Found in complexes with one another: DRD5, TGFA [PMID 14734786].
- Found in complexes with one another: DRD5, TGFB1 [PMID 14734786].
- Found in complexes with one another: DRD5, TGFB2 [PMID 14734786].
- Found in complexes with one another: DRD5, TGFB3 [PMID 14734786].
- Found in complexes with one another: DRD5, THPO [PMID 14734786].
- Found in complexes with one another: DRD5, TNF [PMID 14734786].
- Found in complexes with one another: DRD5, TNFSF10 [PMID 14734786].
- Found in complexes with one another: DRD5, TRH [PMID 14734786].
- Found in complexes with one another: DRD5, TSHB [PMID 14734786].
- Found in complexes with one another: DRD5, TXLNA [PMID 14734786].
- Found in complexes with one another: DRD5, VEGFA [PMID 14734786].
- Found in complexes with one another: DRD5, VEGFB [PMID 14734786].
- Found in complexes with one another: DRD5, VEGFC [PMID 14734786].
- Found in complexes with one another: DRD5, VEGFD [PMID 14734786].
- Found in complexes with one another: DRD5, VIP [PMID 14734786].
- Found in complexes with one another: DRD5, WNT1 [PMID 14734786].
- Found in complexes with one another: DRD5, WNT10A [PMID 14734786].
- Found in complexes with one another: DRD5, WNT10B [PMID 14734786].
- Found in complexes with one another: DRD5, WNT11 [PMID 14734786].
- Found in complexes with one another: DRD5, WNT16 [PMID 14734786].
- Found in complexes with one another: DRD5, WNT2 [PMID 14734786].
- Found in complexes with one another: DRD5, WNT2B [PMID 14734786].
- Found in complexes with one another: DRD5, WNT3 [PMID 14734786].
- Found in complexes with one another: DRD5, WNT3A [PMID 14734786].
- Found in complexes with one another: DRD5, WNT4 [PMID 14734786].
- Found in complexes with one another: DRD5, WNT5A [PMID 14734786].
- Found in complexes with one another: DRD5, WNT5B [PMID 14734786].
- Found in complexes with one another: DRD5, WNT6 [PMID 14734786].
- Found in complexes with one another: DRD5, WNT7A [PMID 14734786].
- Found in complexes with one another: DRD5, WNT7B [PMID 14734786].
- Found in complexes with one another: DRD5, WNT8A [PMID 14734786].
- Found in complexes with one another: DRD5, WNT8B [PMID 14734786].
- Found in complexes with one another: DRD5, WNT9A [PMID 14734786].
- Found in complexes with one another: DRD5, WNT9B [PMID 14734786].
- Found in complexes with one another: FZD1, GNAS, GNB3, GNGT2 [PMID 14734786].
- Found in complexes with one another: FZD1, GNB5 [PMID 14734786].
- Found in complexes with one another: AGT, FZD1 [PMID 14734786].
- Found in complexes with one another: AREG, FZD1 [PMID 14734786].
- Found in complexes with one another: AVP, FZD1 [PMID 14734786].
- Found in complexes with one another: BDNF, FZD1 [PMID 14734786].
- Found in complexes with one another: BMP10, FZD1 [PMID 14734786].
- Found in complexes with one another: BMP15, FZD1 [PMID 14734786].
- Found in complexes with one another: BMP2, FZD1 [PMID 14734786].
- Found in complexes with one another: BMP3, FZD1 [PMID 14734786].
- Found in complexes with one another: BMP4, FZD1 [PMID 14734786].
- Found in complexes with one another: BMP5, FZD1 [PMID 14734786].
- Found in complexes with one another: BMP6, FZD1 [PMID 14734786].
- Found in complexes with one another: BMP7, FZD1 [PMID 14734786].
- Found in complexes with one another: BMP8B, FZD1 [PMID 14734786].
- Found in complexes with one another: BTC, FZD1 [PMID 14734786].
- Found in complexes with one another: CALCA, FZD1 [PMID 14734786].
- Found in complexes with one another: CALCB, FZD1 [PMID 14734786].
- Found in complexes with one another: CCK, FZD1 [PMID 14734786].
- Found in complexes with one another: CD40LG, FZD1 [PMID 14734786].
- Found in complexes with one another: CD80, FZD1 [PMID 14734786].
- Found in complexes with one another: CD86, FZD1 [PMID 14734786].
- Found in complexes with one another: CGA, FZD1 [PMID 14734786].
- Found in complexes with one another: CRH, FZD1 [PMID 14734786].
- Found in complexes with one another: CSF2, FZD1 [PMID 14734786].
- Found in complexes with one another: CSF3, FZD1 [PMID 14734786].
- Found in complexes with one another: CXCL8, FZD1 [PMID 14734786].
- Found in complexes with one another: DBI, FZD1 [PMID 14734786].
- Found in complexes with one another: DHH, FZD1 [PMID 14734786].
- Found in complexes with one another: DLL1, FZD1 [PMID 14734786].
- Found in complexes with one another: DLL3, FZD1 [PMID 14734786].
- Found in complexes with one another: DLL4, FZD1 [PMID 14734786].
- Found in complexes with one another: EDN1, FZD1 [PMID 14734786].
- Found in complexes with one another: EDN2, FZD1 [PMID 14734786].
- Found in complexes with one another: EDN3, FZD1 [PMID 14734786].
- Found in complexes with one another: EGF, FZD1 [PMID 14734786].
- Found in complexes with one another: EPO, FZD1 [PMID 14734786].
- Found in complexes with one another: EREG, FZD1 [PMID 14734786].
- Found in complexes with one another: FASLG, FZD1 [PMID 14734786].
- Found in complexes with one another: FGF1, FZD1 [PMID 14734786].
- Found in complexes with one another: FGF10, FZD1 [PMID 14734786].
- Found in complexes with one another: FGF11, FZD1 [PMID 14734786].
- Found in complexes with one another: FGF13, FZD1 [PMID 14734786].
- Found in complexes with one another: FGF14, FZD1 [PMID 14734786].
- Found in complexes with one another: FGF16, FZD1 [PMID 14734786].
- Found in complexes with one another: FGF17, FZD1 [PMID 14734786].
- Found in complexes with one another: FGF18, FZD1 [PMID 14734786].
- Found in complexes with one another: FGF19, FZD1 [PMID 14734786].
- Found in complexes with one another: FGF2, FZD1 [PMID 14734786].
- Found in complexes with one another: FGF20, FZD1 [PMID 14734786].
- Found in complexes with one another: FGF21, FZD1 [PMID 14734786].
- Found in complexes with one another: FGF22, FZD1 [PMID 14734786].
- Found in complexes with one another: FGF23, FZD1 [PMID 14734786].
- Found in complexes with one another: FGF3, FZD1 [PMID 14734786].
- Found in complexes with one another: FGF4, FZD1 [PMID 14734786].
- Found in complexes with one another: FGF5, FZD1 [PMID 14734786].
- Found in complexes with one another: FGF6, FZD1 [PMID 14734786].
- Found in complexes with one another: FGF7, FZD1 [PMID 14734786].
- Found in complexes with one another: FGF8, FZD1 [PMID 14734786].
- Found in complexes with one another: FGF9, FZD1 [PMID 14734786].
- Found in complexes with one another: FSHB, FZD1 [PMID 14734786].
- Found in complexes with one another: FZD1, GAL [PMID 14734786].
- Found in complexes with one another: FZD1, GAST [PMID 14734786].
- Found in complexes with one another: FZD1, GCG [PMID 14734786].
- Found in complexes with one another: FZD1, GDF10 [PMID 14734786].
- Found in complexes with one another: FZD1, GDF11 [PMID 14734786].
- Found in complexes with one another: FZD1, GDF2 [PMID 14734786].
- Found in complexes with one another: FZD1, GDF3 [PMID 14734786].
- Found in complexes with one another: FZD1, GDF5 [PMID 14734786].
- Found in complexes with one another: FZD1, GDF6 [PMID 14734786].
- Found in complexes with one another: FZD1, GDF7 [PMID 14734786].
- Found in complexes with one another: FZD1, GDF9 [PMID 14734786].
- Found in complexes with one another: FZD1, GDNF [PMID 14734786].
- Found in complexes with one another: FZD1, GH1 [PMID 14734786].
- Found in complexes with one another: FZD1, GHRH [PMID 14734786].
- Found in complexes with one another: FZD1, GIP [PMID 14734786].
- Found in complexes with one another: FZD1, GNRH1 [PMID 14734786].
- Found in complexes with one another: FZD1, GRP [PMID 14734786].
- Found in complexes with one another: FZD1, HBEGF [PMID 14734786].
- Found in complexes with one another: FZD1, HGF [PMID 14734786].
- Found in complexes with one another: FZD1, IFNA1 [PMID 14734786].
- Found in complexes with one another: FZD1, IFNA10 [PMID 14734786].
- Found in complexes with one another: FZD1, IFNA13 [PMID 14734786].
- Found in complexes with one another: FZD1, IFNA14 [PMID 14734786].
- Found in complexes with one another: FZD1, IFNA16 [PMID 14734786].
- Found in complexes with one another: FZD1, IFNA17 [PMID 14734786].
- Found in complexes with one another: FZD1, IFNA2 [PMID 14734786].
- Found in complexes with one another: FZD1, IFNA21 [PMID 14734786].
- Found in complexes with one another: FZD1, IFNA4 [PMID 14734786].
- Found in complexes with one another: FZD1, IFNA5 [PMID 14734786].
- Found in complexes with one another: FZD1, IFNA6 [PMID 14734786].
- Found in complexes with one another: FZD1, IFNA7 [PMID 14734786].
- Found in complexes with one another: FZD1, IFNA8 [PMID 14734786].
- Found in complexes with one another: FZD1, IFNB1 [PMID 14734786].
- Found in complexes with one another: FZD1, IFNG [PMID 14734786].
- Found in complexes with one another: FZD1, IFNW1 [PMID 14734786].
- Found in complexes with one another: FZD1, IGF1 [PMID 14734786].
- Found in complexes with one another: FZD1, IGF2 [PMID 14734786].
- Found in complexes with one another: FZD1, IHH [PMID 14734786].
- Found in complexes with one another: FZD1, IL10 [PMID 14734786].
- Found in complexes with one another: FZD1, IL11 [PMID 14734786].
- Found in complexes with one another: FZD1, IL12A [PMID 14734786].
- Found in complexes with one another: FZD1, IL12B [PMID 14734786].
- Found in complexes with one another: FZD1, IL13 [PMID 14734786].
- Found in complexes with one another: FZD1, IL15 [PMID 14734786].
- Found in complexes with one another: FZD1, IL16 [PMID 14734786].
- Found in complexes with one another: FZD1, IL17A [PMID 14734786].
- Found in complexes with one another: FZD1, IL18 [PMID 14734786].
- Found in complexes with one another: FZD1, IL1A [PMID 14734786].
- Found in complexes with one another: FZD1, IL1B [PMID 14734786].
- Found in complexes with one another: FZD1, IL3 [PMID 14734786].
- Found in complexes with one another: FZD1, IL4 [PMID 14734786].
- Found in complexes with one another: FZD1, IL5 [PMID 14734786].
- Found in complexes with one another: FZD1, IL6 [PMID 14734786].
- Found in complexes with one another: FZD1, IL7 [PMID 14734786].
- Found in complexes with one another: FZD1, IL9 [PMID 14734786].
- Found in complexes with one another: FZD1, INHA [PMID 14734786].
- Found in complexes with one another: FZD1, INHBA [PMID 14734786].
- Found in complexes with one another: FZD1, INHBB [PMID 14734786].
- Found in complexes with one another: FZD1, INHBC [PMID 14734786].
- Found in complexes with one another: FZD1, INHBE [PMID 14734786].
- Found in complexes with one another: FZD1, INS [PMID 14734786].
- Found in complexes with one another: FZD1, JAG1 [PMID 14734786].
- Found in complexes with one another: FZD1, JAG2 [PMID 14734786].
- Found in complexes with one another: FZD1, KITLG [PMID 14734786].
- Found in complexes with one another: FZD1, KNG1 [PMID 14734786].
- Found in complexes with one another: FZD1, LEP [PMID 14734786].
- Found in complexes with one another: FZD1, LHB [PMID 14734786].
- Found in complexes with one another: FZD1, LIF [PMID 14734786].
- Found in complexes with one another: FZD1, LTA [PMID 14734786].
- Found in complexes with one another: FZD1, MLN [PMID 14734786].
- Found in complexes with one another: FZD1, MSTN [PMID 14734786].
- Found in complexes with one another: FZD1, NDP [PMID 14734786].
- Found in complexes with one another: FZD1, NGF [PMID 14734786].
- Found in complexes with one another: FZD1, NODAL [PMID 14734786].
- Found in complexes with one another: FZD1, NPPA [PMID 14734786].
- Found in complexes with one another: FZD1, NPY [PMID 14734786].
- Found in complexes with one another: FZD1, NRG1 [PMID 14734786].
- Found in complexes with one another: FZD1, NRG2 [PMID 14734786].
- Found in complexes with one another: FZD1, NRG3 [PMID 14734786].
- Found in complexes with one another: FZD1, NRG4 [PMID 14734786].
- Found in complexes with one another: FZD1, NTF3 [PMID 14734786].
- Found in complexes with one another: FZD1, NTF4 [PMID 14734786].
- Found in complexes with one another: FZD1, OXT [PMID 14734786].
- Found in complexes with one another: FZD1, PDGFA [PMID 14734786].
- Found in complexes with one another: FZD1, PDGFB [PMID 14734786].
- Found in complexes with one another: FZD1, POMC [PMID 14734786].
- Found in complexes with one another: FZD1, PPY [PMID 14734786].
- Found in complexes with one another: FZD1, PRL [PMID 14734786].
- Found in complexes with one another: FZD1, PRLH [PMID 14734786].
- Found in complexes with one another: FZD1, PYY [PMID 14734786].
- Found in complexes with one another: FZD1, SCT [PMID 14734786].
- Found in complexes with one another: FZD1, SHH [PMID 14734786].
- Found in complexes with one another: FZD1, SST [PMID 14734786].
- Found in complexes with one another: FZD1, TAC1 [PMID 14734786].
- Found in complexes with one another: FZD1, TAC3 [PMID 14734786].
- Found in complexes with one another: FZD1, TGFA [PMID 14734786].
- Found in complexes with one another: FZD1, TGFB1 [PMID 14734786].
- Found in complexes with one another: FZD1, TGFB2 [PMID 14734786].
- Found in complexes with one another: FZD1, TGFB3 [PMID 14734786].
- Found in complexes with one another: FZD1, THPO [PMID 14734786].
- Found in complexes with one another: FZD1, TNF [PMID 14734786].
- Found in complexes with one another: FZD1, TNFSF10 [PMID 14734786].
- Found in complexes with one another: FZD1, TRH [PMID 14734786].
- Found in complexes with one another: FZD1, TSHB [PMID 14734786].
- Found in complexes with one another: FZD1, TXLNA [PMID 14734786].
- Found in complexes with one another: FZD1, VEGFA [PMID 14734786].
- Found in complexes with one another: FZD1, VEGFB [PMID 14734786].
- Found in complexes with one another: FZD1, VEGFC [PMID 14734786].
- Found in complexes with one another: FZD1, VEGFD [PMID 14734786].
- Found in complexes with one another: FZD1, VIP [PMID 14734786].
- Found in complexes with one another: FZD1, WNT1 [PMID 14734786].
- Found in complexes with one another: FZD1, WNT10A [PMID 14734786].
- Found in complexes with one another: FZD1, WNT10B [PMID 14734786].
- Found in complexes with one another: FZD1, WNT11 [PMID 14734786].
- Found in complexes with one another: FZD1, WNT16 [PMID 14734786].
- Found in complexes with one another: FZD1, WNT2 [PMID 14734786].
- Found in complexes with one another: FZD1, WNT2B [PMID 14734786].
- Found in complexes with one another: FZD1, WNT3 [PMID 14734786].
- Found in complexes with one another: FZD1, WNT3A [PMID 14734786].
- Found in complexes with one another: FZD1, WNT4 [PMID 14734786].
- Found in complexes with one another: FZD1, WNT5A [PMID 14734786].
- Found in complexes with one another: FZD1, WNT5B [PMID 14734786].
- Found in complexes with one another: FZD1, WNT6 [PMID 14734786].
- Found in complexes with one another: FZD1, WNT7A [PMID 14734786].
- Found in complexes with one another: FZD1, WNT7B [PMID 14734786].
- Found in complexes with one another: FZD1, WNT8A [PMID 14734786].
- Found in complexes with one another: FZD1, WNT8B [PMID 14734786].
- Found in complexes with one another: FZD1, WNT9A [PMID 14734786].
- Found in complexes with one another: FZD1, WNT9B [PMID 14734786].
- Found in complexes with one another: FZD10, GNAS, GNB3, GNGT2 [PMID 14734786].
- Found in complexes with one another: FZD10, GNB5 [PMID 14734786].
- Found in complexes with one another: AGT, FZD10 [PMID 14734786].
- Found in complexes with one another: AREG, FZD10 [PMID 14734786].
- Found in complexes with one another: AVP, FZD10 [PMID 14734786].
- Found in complexes with one another: BDNF, FZD10 [PMID 14734786].
- Found in complexes with one another: BMP10, FZD10 [PMID 14734786].
- Found in complexes with one another: BMP15, FZD10 [PMID 14734786].
- Found in complexes with one another: BMP2, FZD10 [PMID 14734786].
- Found in complexes with one another: BMP3, FZD10 [PMID 14734786].
- Found in complexes with one another: BMP4, FZD10 [PMID 14734786].
- Found in complexes with one another: BMP5, FZD10 [PMID 14734786].
- Found in complexes with one another: BMP6, FZD10 [PMID 14734786].
- Found in complexes with one another: BMP7, FZD10 [PMID 14734786].
- Found in complexes with one another: BMP8B, FZD10 [PMID 14734786].
- Found in complexes with one another: BTC, FZD10 [PMID 14734786].
- Found in complexes with one another: CALCA, FZD10 [PMID 14734786].
- Found in complexes with one another: CALCB, FZD10 [PMID 14734786].
- Found in complexes with one another: CCK, FZD10 [PMID 14734786].
- Found in complexes with one another: CD40LG, FZD10 [PMID 14734786].
- Found in complexes with one another: CD80, FZD10 [PMID 14734786].
- Found in complexes with one another: CD86, FZD10 [PMID 14734786].
- Found in complexes with one another: CGA, FZD10 [PMID 14734786].
- Found in complexes with one another: CRH, FZD10 [PMID 14734786].
- Found in complexes with one another: CSF2, FZD10 [PMID 14734786].
- Found in complexes with one another: CSF3, FZD10 [PMID 14734786].
- Found in complexes with one another: CXCL8, FZD10 [PMID 14734786].
- Found in complexes with one another: DBI, FZD10 [PMID 14734786].
- Found in complexes with one another: DHH, FZD10 [PMID 14734786].
- Found in complexes with one another: DLL1, FZD10 [PMID 14734786].
- Found in complexes with one another: DLL3, FZD10 [PMID 14734786].
- Found in complexes with one another: DLL4, FZD10 [PMID 14734786].
- Found in complexes with one another: EDN1, FZD10 [PMID 14734786].
- Found in complexes with one another: EDN2, FZD10 [PMID 14734786].
- Found in complexes with one another: EDN3, FZD10 [PMID 14734786].
- Found in complexes with one another: EGF, FZD10 [PMID 14734786].
- Found in complexes with one another: EPO, FZD10 [PMID 14734786].
- Found in complexes with one another: EREG, FZD10 [PMID 14734786].
- Found in complexes with one another: FASLG, FZD10 [PMID 14734786].
- Found in complexes with one another: FGF1, FZD10 [PMID 14734786].
- Found in complexes with one another: FGF10, FZD10 [PMID 14734786].
- Found in complexes with one another: FGF11, FZD10 [PMID 14734786].
- Found in complexes with one another: FGF13, FZD10 [PMID 14734786].
- Found in complexes with one another: FGF14, FZD10 [PMID 14734786].
- Found in complexes with one another: FGF16, FZD10 [PMID 14734786].
- Found in complexes with one another: FGF17, FZD10 [PMID 14734786].
- Found in complexes with one another: FGF18, FZD10 [PMID 14734786].
- Found in complexes with one another: FGF19, FZD10 [PMID 14734786].
- Found in complexes with one another: FGF2, FZD10 [PMID 14734786].
- Found in complexes with one another: FGF20, FZD10 [PMID 14734786].
- Found in complexes with one another: FGF21, FZD10 [PMID 14734786].
- Found in complexes with one another: FGF22, FZD10 [PMID 14734786].
- Found in complexes with one another: FGF23, FZD10 [PMID 14734786].
- Found in complexes with one another: FGF3, FZD10 [PMID 14734786].
- Found in complexes with one another: FGF4, FZD10 [PMID 14734786].
- Found in complexes with one another: FGF5, FZD10 [PMID 14734786].
- Found in complexes with one another: FGF6, FZD10 [PMID 14734786].
- Found in complexes with one another: FGF7, FZD10 [PMID 14734786].
- Found in complexes with one another: FGF8, FZD10 [PMID 14734786].
- Found in complexes with one another: FGF9, FZD10 [PMID 14734786].
- Found in complexes with one another: FSHB, FZD10 [PMID 14734786].
- Found in complexes with one another: FZD10, GAL [PMID 14734786].
- Found in complexes with one another: FZD10, GAST [PMID 14734786].
- Found in complexes with one another: FZD10, GCG [PMID 14734786].
- Found in complexes with one another: FZD10, GDF10 [PMID 14734786].
- Found in complexes with one another: FZD10, GDF11 [PMID 14734786].
- Found in complexes with one another: FZD10, GDF2 [PMID 14734786].
- Found in complexes with one another: FZD10, GDF3 [PMID 14734786].
- Found in complexes with one another: FZD10, GDF5 [PMID 14734786].
- Found in complexes with one another: FZD10, GDF6 [PMID 14734786].
- Found in complexes with one another: FZD10, GDF7 [PMID 14734786].
- Found in complexes with one another: FZD10, GDF9 [PMID 14734786].
- Found in complexes with one another: FZD10, GDNF [PMID 14734786].
- Found in complexes with one another: FZD10, GH1 [PMID 14734786].
- Found in complexes with one another: FZD10, GHRH [PMID 14734786].
- Found in complexes with one another: FZD10, GIP [PMID 14734786].
- Found in complexes with one another: FZD10, GNRH1 [PMID 14734786].
- Found in complexes with one another: FZD10, GRP [PMID 14734786].
- Found in complexes with one another: FZD10, HBEGF [PMID 14734786].
- Found in complexes with one another: FZD10, HGF [PMID 14734786].
- Found in complexes with one another: FZD10, IFNA1 [PMID 14734786].
- Found in complexes with one another: FZD10, IFNA10 [PMID 14734786].
- Found in complexes with one another: FZD10, IFNA13 [PMID 14734786].
- Found in complexes with one another: FZD10, IFNA14 [PMID 14734786].
- Found in complexes with one another: FZD10, IFNA16 [PMID 14734786].
- Found in complexes with one another: FZD10, IFNA17 [PMID 14734786].
- Found in complexes with one another: FZD10, IFNA2 [PMID 14734786].
- Found in complexes with one another: FZD10, IFNA21 [PMID 14734786].
- Found in complexes with one another: FZD10, IFNA4 [PMID 14734786].
- Found in complexes with one another: FZD10, IFNA5 [PMID 14734786].
- Found in complexes with one another: FZD10, IFNA6 [PMID 14734786].
- Found in complexes with one another: FZD10, IFNA7 [PMID 14734786].
- Found in complexes with one another: FZD10, IFNA8 [PMID 14734786].
- Found in complexes with one another: FZD10, IFNB1 [PMID 14734786].
- Found in complexes with one another: FZD10, IFNG [PMID 14734786].
- Found in complexes with one another: FZD10, IFNW1 [PMID 14734786].
- Found in complexes with one another: FZD10, IGF1 [PMID 14734786].
- Found in complexes with one another: FZD10, IGF2 [PMID 14734786].
- Found in complexes with one another: FZD10, IHH [PMID 14734786].
- Found in complexes with one another: FZD10, IL10 [PMID 14734786].
- Found in complexes with one another: FZD10, IL11 [PMID 14734786].
- Found in complexes with one another: FZD10, IL12A [PMID 14734786].
- Found in complexes with one another: FZD10, IL12B [PMID 14734786].
- Found in complexes with one another: FZD10, IL13 [PMID 14734786].
- Found in complexes with one another: FZD10, IL15 [PMID 14734786].
- Found in complexes with one another: FZD10, IL16 [PMID 14734786].
- Found in complexes with one another: FZD10, IL17A [PMID 14734786].
- Found in complexes with one another: FZD10, IL18 [PMID 14734786].
- Found in complexes with one another: FZD10, IL1A [PMID 14734786].
- Found in complexes with one another: FZD10, IL1B [PMID 14734786].
- Found in complexes with one another: FZD10, IL3 [PMID 14734786].
- Found in complexes with one another: FZD10, IL4 [PMID 14734786].
- Found in complexes with one another: FZD10, IL5 [PMID 14734786].
- Found in complexes with one another: FZD10, IL6 [PMID 14734786].
- Found in complexes with one another: FZD10, IL7 [PMID 14734786].
- Found in complexes with one another: FZD10, IL9 [PMID 14734786].
- Found in complexes with one another: FZD10, INHA [PMID 14734786].
- Found in complexes with one another: FZD10, INHBA [PMID 14734786].
- Found in complexes with one another: FZD10, INHBB [PMID 14734786].
- Found in complexes with one another: FZD10, INHBC [PMID 14734786].
- Found in complexes with one another: FZD10, INHBE [PMID 14734786].
- Found in complexes with one another: FZD10, INS [PMID 14734786].
- Found in complexes with one another: FZD10, JAG1 [PMID 14734786].
- Found in complexes with one another: FZD10, JAG2 [PMID 14734786].
- Found in complexes with one another: FZD10, KITLG [PMID 14734786].
- Found in complexes with one another: FZD10, KNG1 [PMID 14734786].
- Found in complexes with one another: FZD10, LEP [PMID 14734786].
- Found in complexes with one another: FZD10, LHB [PMID 14734786].
- Found in complexes with one another: FZD10, LIF [PMID 14734786].
- Found in complexes with one another: FZD10, LTA [PMID 14734786].
- Found in complexes with one another: FZD10, MLN [PMID 14734786].
- Found in complexes with one another: FZD10, MSTN [PMID 14734786].
- Found in complexes with one another: FZD10, NDP [PMID 14734786].
- Found in complexes with one another: FZD10, NGF [PMID 14734786].
- Found in complexes with one another: FZD10, NODAL [PMID 14734786].
- Found in complexes with one another: FZD10, NPPA [PMID 14734786].
- Found in complexes with one another: FZD10, NPY [PMID 14734786].
- Found in complexes with one another: FZD10, NRG1 [PMID 14734786].
- Found in complexes with one another: FZD10, NRG2 [PMID 14734786].
- Found in complexes with one another: FZD10, NRG3 [PMID 14734786].
- Found in complexes with one another: FZD10, NRG4 [PMID 14734786].
- Found in complexes with one another: FZD10, NTF3 [PMID 14734786].
- Found in complexes with one another: FZD10, NTF4 [PMID 14734786].
- Found in complexes with one another: FZD10, OXT [PMID 14734786].
- Found in complexes with one another: FZD10, PDGFA [PMID 14734786].
- Found in complexes with one another: FZD10, PDGFB [PMID 14734786].
- Found in complexes with one another: FZD10, POMC [PMID 14734786].
- Found in complexes with one another: FZD10, PPY [PMID 14734786].
- Found in complexes with one another: FZD10, PRL [PMID 14734786].
- Found in complexes with one another: FZD10, PRLH [PMID 14734786].
- Found in complexes with one another: FZD10, PYY [PMID 14734786].
- Found in complexes with one another: FZD10, SCT [PMID 14734786].
- Found in complexes with one another: FZD10, SHH [PMID 14734786].
- Found in complexes with one another: FZD10, SST [PMID 14734786].
- Found in complexes with one another: FZD10, TAC1 [PMID 14734786].
- Found in complexes with one another: FZD10, TAC3 [PMID 14734786].
- Found in complexes with one another: FZD10, TGFA [PMID 14734786].
- Found in complexes with one another: FZD10, TGFB1 [PMID 14734786].
- Found in complexes with one another: FZD10, TGFB2 [PMID 14734786].
- Found in complexes with one another: FZD10, TGFB3 [PMID 14734786].
- Found in complexes with one another: FZD10, THPO [PMID 14734786].
- Found in complexes with one another: FZD10, TNF [PMID 14734786].
- Found in complexes with one another: FZD10, TNFSF10 [PMID 14734786].
- Found in complexes with one another: FZD10, TRH [PMID 14734786].
- Found in complexes with one another: FZD10, TSHB [PMID 14734786].
- Found in complexes with one another: FZD10, TXLNA [PMID 14734786].
- Found in complexes with one another: FZD10, VEGFA [PMID 14734786].
- Found in complexes with one another: FZD10, VEGFB [PMID 14734786].
- Found in complexes with one another: FZD10, VEGFC [PMID 14734786].
- Found in complexes with one another: FZD10, VEGFD [PMID 14734786].
- Found in complexes with one another: FZD10, VIP [PMID 14734786].
- Found in complexes with one another: FZD10, WNT1 [PMID 14734786].
- Found in complexes with one another: FZD10, WNT10A [PMID 14734786].
- Found in complexes with one another: FZD10, WNT10B [PMID 14734786].
- Found in complexes with one another: FZD10, WNT11 [PMID 14734786].
- Found in complexes with one another: FZD10, WNT16 [PMID 14734786].
- Found in complexes with one another: FZD10, WNT2 [PMID 14734786].
- Found in complexes with one another: FZD10, WNT2B [PMID 14734786].
- Found in complexes with one another: FZD10, WNT3 [PMID 14734786].
- Found in complexes with one another: FZD10, WNT3A [PMID 14734786].
- Found in complexes with one another: FZD10, WNT4 [PMID 14734786].
- Found in complexes with one another: FZD10, WNT5A [PMID 14734786].
- Found in complexes with one another: FZD10, WNT5B [PMID 14734786].
- Found in complexes with one another: FZD10, WNT6 [PMID 14734786].
- Found in complexes with one another: FZD10, WNT7A [PMID 14734786].
- Found in complexes with one another: FZD10, WNT7B [PMID 14734786].
- Found in complexes with one another: FZD10, WNT8A [PMID 14734786].
- Found in complexes with one another: FZD10, WNT8B [PMID 14734786].
- Found in complexes with one another: FZD10, WNT9A [PMID 14734786].
- Found in complexes with one another: FZD10, WNT9B [PMID 14734786].
- Found in complexes with one another: FZD2, GNAS, GNB3, GNGT2 [PMID 14734786].
- Found in complexes with one another: FZD2, GNB5 [PMID 14734786].
- Found in complexes with one another: AGT, FZD2 [PMID 14734786].
- Found in complexes with one another: AREG, FZD2 [PMID 14734786].
- Found in complexes with one another: AVP, FZD2 [PMID 14734786].
- Found in complexes with one another: BDNF, FZD2 [PMID 14734786].
- Found in complexes with one another: BMP10, FZD2 [PMID 14734786].
- Found in complexes with one another: BMP15, FZD2 [PMID 14734786].
- Found in complexes with one another: BMP2, FZD2 [PMID 14734786].
- Found in complexes with one another: BMP3, FZD2 [PMID 14734786].
- Found in complexes with one another: BMP4, FZD2 [PMID 14734786].
- Found in complexes with one another: BMP5, FZD2 [PMID 14734786].
- Found in complexes with one another: BMP6, FZD2 [PMID 14734786].
- Found in complexes with one another: BMP7, FZD2 [PMID 14734786].
- Found in complexes with one another: BMP8B, FZD2 [PMID 14734786].
- Found in complexes with one another: BTC, FZD2 [PMID 14734786].
- Found in complexes with one another: CALCA, FZD2 [PMID 14734786].
- Found in complexes with one another: CALCB, FZD2 [PMID 14734786].
- Found in complexes with one another: CCK, FZD2 [PMID 14734786].
- Found in complexes with one another: CD40LG, FZD2 [PMID 14734786].
- Found in complexes with one another: CD80, FZD2 [PMID 14734786].
- Found in complexes with one another: CD86, FZD2 [PMID 14734786].
- Found in complexes with one another: CGA, FZD2 [PMID 14734786].
- Found in complexes with one another: CRH, FZD2 [PMID 14734786].
- Found in complexes with one another: CSF2, FZD2 [PMID 14734786].
- Found in complexes with one another: CSF3, FZD2 [PMID 14734786].
- Found in complexes with one another: CXCL8, FZD2 [PMID 14734786].
- Found in complexes with one another: DBI, FZD2 [PMID 14734786].
- Found in complexes with one another: DHH, FZD2 [PMID 14734786].
- Found in complexes with one another: DLL1, FZD2 [PMID 14734786].
- Found in complexes with one another: DLL3, FZD2 [PMID 14734786].
- Found in complexes with one another: DLL4, FZD2 [PMID 14734786].
- Found in complexes with one another: EDN1, FZD2 [PMID 14734786].